# DGLUCY
Organism: Homo sapiens
Identifier: Q7Z3D6
Protein name: D-glutamate cyclase, mitochondrial

Regulation collected from pathway and interaction resources:
MYC (Myc proto-oncogene protein) inhibits DGLUCY [SPIKE; PMID 17093053]
AR (Androgen receptor) regulates transcription of DGLUCY [HTRIdb; PMID 20610535]
FOXP3 (Forkhead box protein P3) regulates transcription of DGLUCY [HTRIdb; PMID 20554955]

Intercellular roles and location: intracellular, transmembrane